MINDY4 (Homo sapiens): relations recorded in Comparative Toxicogenomics Database

MINDY4 is affected by Aflatoxin B2 alpha [PMID 30157460]; Arsenic [PMID 25304211]; acrylamide [PMID 28959563, 32763439]; aflatoxin B1 [PMID 27153756, 30157460]; all-trans-retinoic acid [PMID 23724009]; benzo[a]pyrene [PMID 27901495, 30157460]; benzo[e]pyrene [PMID 30157460]; cytarabine [PMID 21198554]; methapyrilene [PMID 30157460]; silicon dioxide [PMID 25895662]; sodium arsenite [PMID 29301061, 37682722]; sunitinib [PMID 31533062]; temozolomide [PMID 31758290].